Organism: Listeria monocytogenes serovar 1/2a (strain ATCC BAA-679 / EGD-e)

Sub-pathway: heme A from heme O
Step 1 of 1: Heme A synthase, gene ctaA (lmo2058), UniProt Q8Y5K2, EC 1.17.99.9
  Fe(II)-heme o + 2 A + H2O => Fe(II)-heme a + 2 AH2 [RHEA:63388]
  Cofactors: heme b
  Location: Cell membrane; Multi-pass membrane protein
  Evidence for the pathway: by sequence model

Pathway: heme A biosynthesis (porphyrin-containing compound metabolism) in Listeria monocytogenes serovar 1/2a (strain ATCC BAA-679 / EGD-e).
